S-Acylglutathione
KEGG compound C02589

Properties
- Formula: C11H16N3O7SR

Reactions
- S-Acylglutathione + H2O <=> Carboxylate + Glutathione (R00547, EC 3.1.2.7)

Comment
- Generic compound in reaction hierarchy

Cross-references
- PubChem: 5581
- ChEBI: 18126
